MNXR179654: R_Bc7

Reaction: L-Alanine_biomass + a tRNAAla = L-Alanyl-tRNA
Not balanced or not checked.
Compounds:
- L-Alanine_biomass (MNXM527720; seedM:cpd29799)
- a tRNAAla (MNXM89576; metacycM:ALA-tRNAs), C28H34N11O21P3*, charge -3, SMILES [*]OP(=O)([O-])OC[C@H]1O[C@@H](N2C=CC(N)=NC2=O)[C@H](O)[C@@H]1OP(=O)([O-])OC[C@H]1O[C@@H](N2C=CC(N)=NC2=O)[C@H](O)[C@@H]1OP(=O)([O-])OC[C@H]1O[C@@H](N2C=NC3=C(N)N=CN=C32)[C@H](O)[C@@H]1O
- L-Alanyl-tRNA (MNXM741305; seedM:cpd11770)

The same reaction in each source database:
- ModelSEED rxn31114 (R_Bc7): L-Alanyl-tRNA = tRNA(Ala) + L-Alanine_biomass
